Pathway figure: The plant phenylpropanoid pathway
Paper: Transcription factors, sucrose, and sucrose metabolic genes interact to regulate potato phenylpropanoid metabolism. Raja S. Payyavula, et al. J Exp Bot. 2013 Nov;64(16):5115-5131. PMC3830490, Fig. 1
Possible Homo sapiens genes, matched automatically to the figure's text: LYST

Caption: The plant phenylpropanoid pathway. PAL, phenylalanine ammonia lyase; C4H, cinnamate 4-hydroxylase; 4CL, 4-coumaroyl:CoA-ligase; C3H, p-coumarate 3-hydroxylase; HCT, hydroxycinnamoyl-CoA shikimate hydroxycinnamoyl transferase; HQT, hydroxyl-cinnamoyl CoA quinate hydroxycinnamoyl transferase; UGCT, UDP-glucose:cinnamate glucosyl transferase; HCGQT, hydroxycinnamoyl glucose:quinate hydroxycinnamoyl transferase, CHS, chalcone synthase; CHI, chalcone isomerase; F3H, flavanone 3-hydroxylase; F3′H, flavonoid 3′ hydroxylase; F3′5′H, flavonoid 3′,5′-hydroxylase; FLS, flavonol synthase; DFR, dihydroflavonol 4-reductase; ANS, anthocyanin synthase; UFGT, UDPG flavonoid O-glucosyltransferase; AOMT, anthocyanin methyltransferase.
